EC 2.1.1.104: caffeoyl-CoA O-methyltransferase (BRENDA) (part 3 of 3)
Reaction: S-adenosyl-L-methionine + caffeoyl-CoA = S-adenosyl-L-homocysteine + Feruloyl-CoA

Shaipulah, N.F.; Muhlemann, J.K.; Woodworth, B.D.; Van Moerkercke, A.; Verdonk, J.C.; Ramirez, A.A.; Haring, M.A.; Dudareva, N.; Schuurink, R.C. CCoAOMT down-regulation activates anthocyanin biosynthesis in Petunia (2016), Plant Physiol., 170, 717-731 .
Organisms: Petunia x hybrida
Natural substrates and products: S-adenosyl-L-methionine + caffeoyl-CoA -> S-adenosyl-L-homocysteine + feruloyl-CoA
Substrates and products: no activity with caffeic acid or 5-hydroxyferulic acid; S-adenosyl-L-methionine + 5-hydroxyferuloyl-CoA -> ?
Function: malfunction (enzyme down-regulation activates anthocyanin biosynthesis in Petunia. Enzyme silencing results in a reduction of eugenol production but not of isoeugenol. Down-regulation of enzyme expression leads to the coloration of Petunia tissues)
Localisation: cytosol
Source tissue: bud; carpel; flower; leaf; petal (highly expressed in petal limbs and tubes); root; stamen; stem
Cloning: expressed in Escherichia coli BL21 C41 cells
Purification: glutathione Sepharose column chromatography
Names used: caffeoyl-coenzyme A O-methyltransferase; CCoAOMT1

Wang, G.F.; Balint-Kurti, P.J. Maize homologs of CCoAOMT and HCT, two key enzymes in lignin biosynthesis, form complexes with the NLR Rp1 protein to modulate the defense response (2016), Plant Physiol., 171, 2166-2177 .
Organisms: Zea mays
Protein: A0A172Q4R0 (line B73)
Natural substrates and products: S-adenosyl-L-methionine + caffeoyl-CoA -> S-adenosyl-L-homocysteine + feruloyl-CoA
Function: physiological function (the enzyme suppresses Rp1-D21-induced hypersensitive response in transgenic Nicotiana benthamiana)
Names used: CCoAOMT2 (isoform)

Walker, A.M.; Sattler, S.A.; Regner, M.; Jones, J.P.; Ralph, J.; Vermerris, W.; Sattler, S.E.; Kang, C. The structure and catalytic mechanism of Sorghum bicolor caffeoyl-CoA O-methyltransferase (2016), Plant Physiol., 172, 78-92 .
Organisms: Sorghum bicolor
Protein: SORBI_3010G052200 (C5Z4W3)
Natural substrates and products: S-adenosyl-L-methionine + caffeoyl-CoA -> S-adenosyl-L-homocysteine + feruloyl-CoA
Substrates and products: no activity with caffeic acid, 5-hydroxyferuloyl-CoA, feruloyl-CoA, 4-coumaroyl-CoA, and 5-hydroxyferuloyl-CoA
Metals and ions: Ca2+ (contains Ca2+)
Variants: D252A (inactive); K180A (inactive)
Subunits: homodimer (x-ray crystallography)
Crystal structure: in complex with S-adenosyl-L-methionine, hanging drop vapor diffusion method, using 0.2 M calcium acetate hydrate, 0.1 M Tris, pH 8.0, and 20% (w/v) PEG 4000
Cloning: expressed in Escherichia coli Rosetta cells
Purification: Ni-NTA column chromatography, Resource-Q column chromatography and hydroxyapatite column chromatography
Names used: CCoAOMT

Giordano, D.; Provenzano, S.; Ferrandino, A.; Vitali, M.; Pagliarani, C.; Roman, F.; Cardinale, F.; Castellarin, S.D.; Schubert, A. Characterization of a multifunctional caffeoyl-CoA O-methyltransferase activated in grape berries upon drought stress (2016), Plant Physiol. Biochem., 101, 23-32 .
Organisms: Vitis vinifera
Protein: Q43237 (cultivar Barbera)
Substrates and products: S-adenosyl-L-methionine + caffeoyl-CoA -> S-adenosyl-L-homocysteine + feruloyl-CoA; S-adenosyl-L-methionine + cyanidin 3-O-glucoside -> S-adenosyl-L-homocysteine + peonidin 3-O-glucoside
Metals and ions: Mg2+ (5 mM used in assay conditions)
Inhibitors (-): Ca2+; Mn2+; Zn2+
KM: 0.0827 mM for cyanidin 3-O-glucoside (thrombin-cleaved enzyme, at pH 8.5 and 30°C); 0.096 mM for caffeoyl-CoA (GST-tagged recombinant enzyme, at pH 8.5 and 30°C); 0.11 mM for cyanidin 3-O-glucoside (GST-tagged recombinant enzyme, at pH 8.5 and 30°C)
kcat: 0.0027 s-1 for cyanidin 3-O-glucoside (GST-tagged recombinant enzyme, at pH 8.5 and 30°C); 0.0082 s-1 for caffeoyl-CoA (GST-tagged recombinant enzyme, at pH 8.5 and 30°C); 0.0129 s-1 for cyanidin 3-O-glucoside (thrombin-cleaved enzyme, at pH 8.5 and 30°C)
Function: physiological function (the enzyme contributes to anthocyanin methylation activity in grape berries, in particular under drought stress)
Expression: up-regulated (transcript accumulation of the enzyme is detected in berry skins, and increases during berry ripening on the plant, and in cultured berries treated with abscisic acid. Drought stress increases the enzyme transcript in berries)
Source tissue: fruit; leaf
pH optimum: 8.5 (optimal pH value for the methylation of cyanidin 3-O-glucoside)
Cloning: expressed in Escherichia coli BL21 cells
Purification: glutathione Sepharose column chromatography
Names used: CCoAOMT; COMT

Zhang, X.S.; Ni, R.; Wang, P.Y.; Zhu, T.T.; Sun, C.J.; Lou, H.X.; Cheng, A.X. Isolation and functional characterization of two caffeoyl coenzyme A 3-O-methyltransferases from the fern species Polypodiodes amoena (2019), Plant Physiol. Biochem., 136, 169-177 .
Organisms: Goniophlebium amoenum
Protein: A0A4Y5R9F4
Substrates and products: the enzyme is not able to methylate caffeic acid, 5-hydroxyferulic acid, 5-hydroxyconiferyl alcohol, kaempferol and naringenin; S-adenosyl-L-methionine + 5-hydroxyconiferaldehyde -> ?; S-adenosyl-L-methionine + baicalein -> ?; S-adenosyl-L-methionine + caffeoyl alcohol -> ?; S-adenosyl-L-methionine + caffeoyl aldehyde -> ?; S-adenosyl-L-methionine + caffeoyl-CoA -> S-adenosyl-L-homocysteine + feruloyl-CoA; S-adenosyl-L-methionine + eriodictyol -> ?; S-adenosyl-L-methionine + luteolin -> ?; S-adenosyl-L-methionine + quercetin -> ?; S-adenosyl-L-methionine + scutellarein -> ?
KM: 0.04774 mM for caffeoyl-CoA (isoform CCoAOMT1, at pH 7.5 and 37°C); 0.04895 mM for quercetin (isoform CCoAOMT1, at pH 7.5 and 37°C); 0.05114 mM for caffeoyl-CoA (isoform CCoAOMT2, at pH 7.5 and 37°C); 0.05465 mM for eriodictyol (isoform CCoAOMT2, at pH 7.5 and 37°C); 0.09159 mM for quercetin (isoform CCoAOMT2, at pH 7.5 and 37°C); 0.09636 mM for eriodictyol (isoform CCoAOMT1, at pH 7.5 and 37°C)
kcat: 0.04 s-1 for caffeoyl-CoA (isoform CCoAOMT1, at pH 7.5 and 37°C); 0.04 s-1 for caffeoyl-CoA (isoform CCoAOMT2, at pH 7.5 and 37°C); 0.05 s-1 for eriodictyol (isoform CCoAOMT1, at pH 7.5 and 37°C); 0.05 s-1 for quercetin (isoform CCoAOMT2, at pH 7.5 and 37°C); 0.13 s-1 for eriodictyol (isoform CCoAOMT2, at pH 7.5 and 37°C); 0.14 s-1 for quercetin (isoform CCoAOMT1, at pH 7.5 and 37°C)
kcat/KM: 0.5303 mM-1 s-1 for quercetin (isoform CCoAOMT2, at pH 7.5 and 37°C); 0.5309 mM-1 s-1 for eriodictyol (isoform CCoAOMT1, at pH 7.5 and 37°C); 0.7388 mM-1 s-1 for caffeoyl-CoA (isoform CCoAOMT2, at pH 7.5 and 37°C); 0.8783 mM-1 s-1 for caffeoyl-CoA (isoform CCoAOMT1, at pH 7.5 and 37°C); 2.4386 mM-1 s-1 for eriodictyol (isoform CCoAOMT2, at pH 7.5 and 37°C); 2.7637 mM-1 s-1 for quercetin (isoform CCoAOMT1, at pH 7.5 and 37°C)
Specific activity: 0.00379 µmol/min/mg (isoform CCoAOMT1, with 5-hydroxyconiferaldehyde as substrate, at pH 7.5 and 37°C); 0.00664 µmol/min/mg (isoform CCoAOMT2, with caffeoyl aldehyde as substrate, at pH 7.5 and 37°C); 0.00804 µmol/min/mg (isoform CCoAOMT2, with caffeoyl alcohol as substrate, at pH 7.5 and 37°C); 0.01107 µmol/min/mg (isoform CCoAOMT2, with 5-hydroxyconiferaldehyde as substrate, at pH 7.5 and 37°C); 0.01195 µmol/min/mg (isoform CCoAOMT2, with baicalein as substrate, at pH 7.5 and 37°C); 0.01332 µmol/min/mg (isoform CCoAOMT1, with caffeoyl aldehyde as substrate, at pH 7.5 and 37°C); 0.01476 µmol/min/mg (isoform CCoAOMT2, with scutellarein as substrate, at pH 7.5 and 37°C); 0.018 µmol/min/mg (isoform CCoAOMT1, with eriodictyol as substrate, at pH 7.5 and 37°C); 0.02313 µmol/min/mg (isoform CCoAOMT1, with scutellarein as substrate, at pH 7.5 and 37°C); 0.02643 µmol/min/mg (isoform CCoAOMT1, with baicalein as substrate, at pH 7.5 and 37°C); 0.02719 µmol/min/mg (isoform CCoAOMT2, with caffeoyl-CoA as substrate, at pH 7.5 and 37°C); 0.03484 µmol/min/mg (isoform CCoAOMT1, with caffeoyl-CoA as substrate, at pH 7.5 and 37°C); 0.03742 µmol/min/mg (isoform CCoAOMT2, with luteolin as substrate, at pH 7.5 and 37°C); 0.04316 µmol/min/mg (isoform CCoAOMT2, with quercetin as substrate, at pH 7.5 and 37°C); 0.04848 µmol/min/mg (isoform CCoAOMT2, with eriodictyol as substrate, at pH 7.5 and 37°C); 0.05571 µmol/min/mg (isoform CCoAOMT1, with luteolin as substrate, at pH 7.5 and 37°C); 0.05677 µmol/min/mg (isoform CCoAOMT1, with quercetin as substrate, at pH 7.5 and 37°C)
Function: physiological function (the enzyme contributes to lignin synthesis)
Localisation: cytoplasm
Subunits: x * 28750, isoform CCoAOMT1, calculated from amino acid sequence; x * 32280, isoform CCoAOMT2, calculated from amino acid sequence
Cloning: expressed in Escherichia coli BL21(DE3) cells and Nicotiana benthamiana
Purification: Ni-NTA Sefinose column chromatography
Names used: caffeoyl coenzyme A 3-O-methyltransferase; CCoAOMT1 (isoform); CCoAOMT2 (isoform)

Ma, Q.; Luo, H. Biochemical characterization of caffeoyl coenzyme A 3-O-methyltransferase from wheat (2015), Planta, 242, 113-122 .
Organisms: Triticum aestivum
Protein: wheat lodging-resistant (H4546) and lodging-sensitive (C6001) cultivars
Natural substrates and products: S-adenosyl-L-methionine + 5-hydroxy-feruloyl-CoA -> S-adenosyl-L-homocysteine + sinapoyl-CoA; S-adenosyl-L-methionine + caffeoyl-CoA -> S-adenosyl-L-homocysteine + feruloyl-CoA
Substrates and products: recombinant TaCCoAOMT1 protein can only use caffeoyl-CoA and 5-hydroxyferuloyl-CoA as effective substrates and caffeoyl-CoA as the best substrate. No activity with p-coumarate, caffeate, ferulate, 5-hydroxyferulate, sinapate, coumarylaldehyde, caffeoyaldehyde, coniferaldehyde, 5-hydroxyconiferaldehyde, and sinapaldehyde, 4-coumaryl alcohol, caffeoyl alcohol, coniferyl alcohol, 5-hydroxyconiferyl alcohol, and sinapyl alcohol; S-adenosyl-L-methionine + 4-coumaroyl-CoA -> S-adenosyl-L-homocysteine + ? (very low activity); S-adenosyl-L-methionine + 5-hydroxy-feruloyl-CoA -> S-adenosyl-L-homocysteine + sinapoyl-CoA (56% activity compared to caffeoyl-CoA); S-adenosyl-L-methionine + caffeoyl-CoA -> S-adenosyl-L-homocysteine + feruloyl-CoA (best substrate); S-adenosyl-L-methionine + feruloyl-CoA -> S-adenosyl-L-homocysteine + ? (very low activity); S-adenosyl-L-methionine + sinapoyl-CoA -> S-adenosyl-L-homocysteine + ? (low activity)
Cofactors: S-adenosyl-L-methionine
KM: 0.00223 mM for 5-hydroxy-feruloyl-CoA (pH 7.5, 30°C, recombinant enzyme); 0.1123 mM for caffeoyl-CoA (pH 7.5, 30°C, recombinant enzyme)
Function: physiological function (TaCCoAOMT1 is an important CCoAOMT for lignin biosynthesis that is critical for stem development, but not directly associated with lodging-resistant trait in wheat)
Source tissue: leaf (lower expression level); root (high expression level); stem (high expression level)
Subunits: x * 28802, sequence calculation
pH optimum: 7.5
pH range: 6.5-9.5 (the enzyme has a very narrow pH range, it is most active at pH 7.5, and inactive below pH 6.5 and above pH 9.5)
Temperature optimum: 30 °C
Temperature range: 15-35 °C (over 50% of maximal activity within this range, profile overview)
pI: 4.9 (sequence calculation)
Cloning: gene TaCCoAOMT1 is located in chromosome 7A, DNA and amino acid sequence determination and analysis, sequence comparisons and phylogenetic analysis and tree, recombinant expression of the enzyme in Escherichia coli strain BL21(DE3)
Names used: caffeoyl coenzyme A 3-O-methyltransferase; CCoAOMT; TaCCoAOMT1